Organism: Homo sapiens
Source: CellChatDB v2

Ligand -> receptor pairs (+ joins subunits):
1. TNFSF14 -> LTBR (secreted signaling; KEGG: hsa04060)
2. TNFSF14 -> TNFRSF14 (secreted signaling; KEGG: hsa04060)

Ligand-side genes: TNFSF14 (Tumor necrosis factor ligand superfamily member 14)
Receptor genes: LTBR (Tumor necrosis factor receptor superfamily member 3); TNFRSF14 (Tumor necrosis factor receptor superfamily member 14)

Signalling family: LIGHT signalling